MNXR180163: geranyltranstransferase

Reaction: diphosphate (MNXM11) + (2E,6E)-farnesyl diphosphate (MNXM1363833) = (2E)-geranyl phosphate (MNXM731876) + isopentenyl diphosphate (MNXM83)
Not balanced or not checked.
Compounds:
- diphosphate (MNXM11; chebi:33019), HO7P2, charge -3, SMILES [H]OP(=O)([O-])OP(=O)([O-])[O-]
- (2E,6E)-farnesyl diphosphate (MNXM1363833; chebi:175763), C15H25O7P2, charge -3, SMILES CC(C)=CCC/C(C)=C/CC/C(C)=C/COP(=O)([O-])OP(=O)([O-])[O-]
- (2E)-geranyl phosphate (MNXM731876; chebi:88107), C10H17O4P, charge -2, SMILES CC(C)=CCC/C(C)=C/COP(=O)([O-])[O-]
- isopentenyl diphosphate (MNXM83; chebi:128769), C5H9O7P2, charge -3, SMILES C=C(C)CCOP(=O)([O-])OP(=O)([O-])[O-]
EC numbers: 2.5.1.10 ((2E,6E)-farnesyl diphosphate synthase)

The same reaction in each source database:
- ModelSEED rxn32442 (geranyltranstransferase; FPPSYN-RXN; rxn299_r): Isopentenyldiphosphate + (E)-geranyl phosphate = PPi + Farnesyldiphosphate
- ModelSEED rxn35573 (geranyltranstransferase; FPPSYN-RXN; rxn299_p): Isopentenyldiphosphate + (E)-geranyl phosphate = PPi + Farnesyldiphosphate
- ModelSEED rxn39095 (FPPSYN-RXN; geranyltranstransferase; reac_331): Isopentenyldiphosphate + (E)-geranyl phosphate = PPi + Farnesyldiphosphate
